Organism: Mus musculus
Source: PhosphoSitePlus regulatory sites

Modified sites with a known effect (1):
- T558 phosphorylation: LGRDKYKtLRQIRQG | domain ERM_C | function: molecular association, regulation; intracellular localization | process: cell motility, altered; cytoskeletal reorganization | protein binding: Moesin (induced) | note: iincreased filopodia with phosphorylated ERM proteins | PMID 19255442; 19890007; 24250818; 9456324; 9856983

Protein: Msn (moesin)
Protein type: Cytoskeletal; Motility/polarity/chemotaxis
UniProt: P26041
